Curated chemical-gene interactions, Comparative Toxicogenomics Database
Organism: Rattus norvegicus

Interactions in context:
- the compound inhibits the reaction [CRH protein results in increased secretion of Testosterone] (PMID 23133512)

Compound: 2-methyl-4-(N-propyl-N-cycloproanemethylamino)-5-chloro-6-(2,4,6-trichloranilino)pyrimidine (MeSH C471210)
